IFI6: pathway-derived functional interactions
Reactome functional interaction network. Organism: Homo sapiens.

- IFI6 is acted on by [expression control] IRF1, STAT1, STAT2.
- IFI6 is functionally linked, without direction, to [same complex, shared input] ATF6, EIF2AK3, HSPA5, RIGI.